Reaction: (S)-eriodictyol (MNXM1326) + 2-oxoglutarate (MNXM1368744) + O2 (MNXM735438) = (2R,3R)-dihydroquercetin (MNXM1370060) + CO2 (MNXM13) + succinate (MNXM25)
Mass and charge balanced.
Compounds:
- (S)-eriodictyol (MNXM1326; chebi:28412), C15H12O6, charge 0, SMILES O=C1C[C@@H](C2=CC(O)=C(O)C=C2)OC2=C1C(O)=CC(O)=C2
- 2-oxoglutarate (MNXM1368744; chebi:16810), C5H4O5, charge -2, SMILES O=C([O-])CCC(=O)C(=O)[O-]
- O2 (MNXM735438; chebi:15379), O2, charge 0, SMILES O=O
- (2R,3R)-dihydroquercetin (MNXM1370060; chebi:17948), C15H12O7, charge 0, SMILES O=C1C2=C(O)C=C(O)C=C2O[C@H](C2=CC=C(O)C(O)=C2)[C@H]1O
- CO2 (MNXM13; chebi:16526), CO2, charge 0, SMILES O=C=O
- succinate (MNXM25; chebi:30031), C4H4O4, charge -2, SMILES O=C([O-])CCC(=O)[O-]

The same reaction in each source database:
- KEGG: Eriodictyol + 2-Oxoglutarate + Oxygen <=> Taxifolin + Succinate + CO2
- MetaCyc: (2S)-eriodictyol + 2-oxoglutarate + dioxygen => (+)-taxifolin + succinate + CO2
- Rhea: (S)-eriodictyol + 2-oxoglutarate + O2 = (2R,3R)-dihydroquercetin + succinate + CO2
- ModelSEED: O2 + 2-Oxoglutarate + Eriodictyol = CO2 + Succinate + Taxifolin

Names: flavanone,2-oxoglutarate:oxygen oxidoreductase (3-hydroxylating); R03640; flavanone 3-dioxygenase
EC numbers: 1.14.11.9 (flavanone 3-dioxygenase)
Source identifiers: KEGG R03640, MetaCyc RXN-7775, Rhea 61088, ModelSEED rxn02602
MetaNetX MNXR108319
